MMP7: pathway-derived functional interactions
Reactome functional interaction network. Organism: Homo sapiens.

MMP7 acts on [activation, catalysis] CDH1, CTNNA1, JUP.
MMP7 acts on [activation] BDNF, CTNND1, NGF, SDC1.
MMP7 acts on [catalysis] ACAN, ACTA1, ACTA2, ACTB, ACTBL2, ACTC1, ACTG1, ACTG2, ACTR2, BCAN, CDH3, CTNNA2, DCN, LAMA3, LAMB3, LAMC2, MMP1, MMP2, NID1, OPTC, SPP1.
MMP7 acts on and is acted on by [activation, catalysis] CTNNB1.
MMP7 is acted on by [catalysis, expression control] LEF1.
MMP7 is acted on by [catalysis, same reaction] MMP3.
MMP7 is acted on by [catalysis, shared input] TCF7L1, TCF7L2.
MMP7 is acted on by [catalysis] ARID1A, BCL9, CREBBP, CTSK, CTSV, EP300, EP400, HELLS, HLTF, PRSS1, PYGO1, PYGO2, SMAD1, SMAD4, SMARCA1, SMARCA2, SMARCA4, SMARCA5, SMARCAL1, SMARCB1, SMARCC1, SMARCC2, SMARCD1, SMARCD2, SMARCD3, SMARCE1, SRCAP.
MMP7 is acted on by [expression control] ETS1, ETV4, JUN, TFAP2A.
MMP7 is functionally linked, without direction, to [same complex, shared input] CD44.
MMP7 is functionally linked, without direction, to [same reaction] FURIN, PLG.